EC 3.4.22.69: SARS coronavirus main proteinase (BRENDA) (part 2 of 9)
Reaction: TSAVLQ-/-SGFRK-NH2 and SGVTFQ-/-!GKFKK the two peptides corresponding to the two self-cleavage sites of the SARS 3C-like proteinase are the two most reactive peptide substrates. The enzyme exhibits a strong preference for substrates containing Gln at P1 position and Leu at P2 position.
Substrates and products in Severe acute respiratory syndrome-related coronavirus: SWTSAVNQSGFRKWA + H2O -> SWTSAVNQ + SGFRKWA (less than 1% activity compared to SWTSAVLQSGFRKWA) [Zhu 2011]; SWTSAVPQSGFRKWA + H2O -> SWTSAVPQ + SGFRKWA (about 10% activity compared to SWTSAVLQSGFRKWA) [Zhu 2011]; SWTSAVQQSGFRKWA + H2O -> SWTSAVQQ + SGFRKWA (less than 5% activity compared to SWTSAVLQSGFRKWA) [Zhu 2011]; SWTSAVSQSGFRKWA + H2O -> SWTSAVSQ + SGFRKWA (less than 1% activity compared to SWTSAVLQSGFRKWA) [Zhu 2011]; SWTSAVTQSGFRKWA + H2O -> SWTSAVTQ + SGFRKWA (less than 5% activity compared to SWTSAVLQSGFRKWA) [Zhu 2011]; SWTSAVVQSGFRKWA + H2O -> SWTSAVVQ + SGFRKWA (about 55% activity compared to SWTSAVLQSGFRKWA) [Zhu 2011]; SWTSAVWQSGFRKWA + H2O -> SWTSAVWQ + SGFRKWA (less than 5% activity compared to SWTSAVLQSGFRKWA) [Zhu 2011]; SWTSAVYQSGFRKWA + H2O -> SWTSAVYQ + SGFRKWA (less than 5% activity compared to SWTSAVLQSGFRKWA) [Zhu 2011]; Abz-LQSGFRK(Dnp)NH2 + H2O -> Abz-LQ + SGFRK(Dnp)NH2 [Okamoto 2010]; Abz-LYQPPQTSITSAVLQSGFRK(Dnp)NH2 + H2O -> Abz-LYQPPQTSITSAVLQ + SGFRK(Dnp)NH2 [Okamoto 2010]; Abz-QTSITSAVLQSGFRK(Dnp)NH2 + H2O -> Abz-QTSITSAVLQ + SGFRK(Dnp)NH2 [Okamoto 2010]; Abz-SAVLQSGFRK(Dnp)NH2 + H2O -> Abz-SAVLQ + SGFRK(Dnp)NH2 [Okamoto 2010]; Abz-SAVLQSGFRKMAFPSGK(Dnp)NH2 + H2O -> Abz-SAVLQ + SGFRKMAFPSGK(Dnp)NH2 [Okamoto 2010]; Abz-SAVLQSGFRKMAK(Dnp)NH2 + H2O -> Abz-SAVLQ + SGFRKMAK(Dnp)NH2 [Okamoto 2010]; Abz-SAVLQSGK(Dnp)NH2 + H2O -> Abz-SAVLQ + SGK(Dnp)NH2 [Okamoto 2010]; Abz-SGADVLYQPPQTSITSAVLQSGFRK(Dnp)NH2 + H2O -> Abz-SGADVLYQPPQTSITSAVLQ + SGFRK(Dnp)NH2 [Okamoto 2010]; Abz-VLQSGFRK(Dnp)NH2 + H2O -> Abz-VLQ + SGFRK(Dnp)NH2 [Okamoto 2010]; H-Thr-Ser-Ala-Val-Leu-Gln-Ser-Gly-Phe-Arg-Lys-NH2 + H2O -> H-Thr-Ser-Ala-Val-Leu-Gln + Ser-Gly-Phe-Arg-Lys-NH2 [Akaji 2011, Shimamoto 2015]; cyan fluorescent protein-TSAVLQSGFRKM-yellow fluorescent protein + H2O -> cyan fluorescent protein-TSAVLQ + SGFRKM-yellow fluorescent protein [Chuck 2010]; FAVLQSGF + H2O -> FAVLQ + SGF [Chuck 2010]; FVRLQSGF + H2O -> FVRLQ + SGF [Chuck 2010]; FVVLQSGF + H2O -> FVVLQ + SGF [Chuck 2010]; TAVLQSGF + H2O -> TAVLQ + SGF (lowest activity) [Chuck 2010]; TVRLQSGF + H2O -> TVRLQ + SGF (highest activity) [Chuck 2010]; TVVLQSGF + H2O -> TVVLQ + SGF [Chuck 2010]; VAVLQSGF + H2O -> VAVLQ + SGF [Chuck 2010]; VVRLQSGF + H2O -> VVRLQ + SGF [Chuck 2010]; VVVLQSGF + H2O -> VVVLQ + SGF [Chuck 2010]; pp1a + H2O -> ? (cleavage of a viron polyprotein) [Wu 2013]; pp1ab + H2O -> ? (cleavage of a viron polyprotein) [Wu 2013]
Substrates and products in Severe acute respiratory syndrome-related coronavirus: TSAVLQ-4-nitroanilide + H2O -> TSAVLQ + 4-nitroaniline [Wu 2013]; the enzyme shows a substrate-induced catalytic mechanism that further enhances its substrate specificity, overview [Paasche 2014]; Thr-Ser-Ala-Val-Leu-Gln-Ser-Gly-Phe-Arg-Lys-NH2 + H2O -> Thr-Ser-Ala-Val-Leu-Gln + Ser-Gly-Phe-Arg-Lys-NH2 [Thanigaimalai 2013a]; the enzyme performs autoprocessing, overview. As 3CLpro requires a glutamine residue at the P1 position of the substrate [Muramatsu 2013]; coronavirus polyprotein + H2O -> ? (during the formation of the coronaviral replication/transcription complex, essential steps include processing of the conserved polyprotein nsp7-10 region by the main protease Mpro and subsequent complex formation of the released nsps. There is a clear order of cleavage efficiencies, which is influenced by the polyprotein tertiary structure. The predominant product is an nsp7+8(2:2) hetero-tetramer with nsp8 scaffold) [Krichel 2020]; Thr-Ser-Ala-Val-Leu-Gln-Ser-Gly-Phe-Arg-Lys + H2O -> Thr-Ser-Ala-Val-Leu-Gln + Ser-Gly-Phe-Arg-Lys [Shimamoto 2015, Teruya 2016]; H-Thr-Ser-Ala-Val-Leu-Gln-Ser-Gly-Phe-Arg-Lys-NH2 + H2O -> ? [Yoshizawa 2020]; N-methylanthranilyl-TSAVLQSGFRK(2,4-dinitrophenyl) + H2O -> ? [Muramatsu 2016]; Thr-Ser-Ala-Val-Leu-Gln-4-nitroanilide + H2O -> Thr-Ser-Ala-Val-Leu-Gln + 4-nitroaniline [Li 2016]
Activators (+) in Severe acute respiratory syndrome-related coronavirus: bovine serum albumin (10% (w/v) bovine serum albumin improves the hydrolytic rate by a factor of 2) [Okamoto 2010]; PEG6000 (3fold activation in the presence of 10% (w/v) PEG6000) [Okamoto 2010]; Sodium sulfate (1 M sodium sulfate stimulates activity) [Okamoto 2010]; enzyme stimulation occurs in two steps, with approximately 8fold stimulation by N-terminal cleavage, approximately 4fold stimulation by C-terminal cleavage, and 23fold stimulation by the cleavage of both termini, compared to the pro-form with both the N- and C-terminal pro-sequences [Muramatsu 2013]
Inhibitors (-) in Severe acute respiratory syndrome-related coronavirus: DTT (80% of enzyme activity inhibited in the presence of 2.5 mM DTT) [Graziano 2006a]; NaCl (80% of enzyme activity inhibited in the presence of 100 mM NaCl) [Graziano 2006a]; NP-40 (80% of enzyme activity inhibited in the presence of 0.1% NP-40) [Graziano 2006a]; 4,5-anhydro-2-([N-[(benzyloxy)carbonyl]-L-phenylalanyl]amino)-1,2-dideoxy-D-erythro-pent-3-ulose [Goetz 2007]; esculetin-4-carboxylic acid ethyl ester (a novel class of anti-SARS agents from the tropical marine sponge Axinella corrugata) [Hamill 2006]; 2-(3',4'-dihydroxyphenyl)-3-beta-D-galactosyl-4H-chromen-4-one (0.05 mM, 30.1% inhibition) [Chen 2006a]; 2-(3',4'-dihydroxyphenyl)-5,7-dihydroxy-3-beta-D-arabinosyl-4H-chromen-4-one (0.05 mM, 49.4% inhibition) [Chen 2006a]; 2-(3',4'-dihydroxyphenyl)-5,7-dihydroxy-3-beta-D-galactosyl-4H-chromen-4-one (0.05 mM, 41.8% inhibition) [Chen 2006a]; 2-(3',4'-dihydroxyphenyl)-5,7-dihydroxy-3-beta-D-glucosyl-4H-chromen-4-one (0.05 mM, 57.5% inhibition) [Chen 2006a]; 2-(3',4'-dihydroxyphenyl)-5,7-dihydroxy-3-beta-L-fucosyl-4H-chromen-4-one (0.05 mM, 57.4% inhibition) [Chen 2006a]; 2-(3',4'-dihydroxyphenyl)-5-hydroxy-3,7-di(beta-D-galactosyl)-4H-chromen-4-one (0.05 mM, 53.0% inhibition) [Chen 2006a]; 2-phenyl-5,7-dihydroxy-3-beta-D-galactosyl-4H-chromen-4-one (0.05 mM, 18.7% inhibition) [Chen 2006a]; 5-chloropyridin-3-yl 1-naphthoate [Niu 2008]; 5-chloropyridin-3-yl 2-nitrobenzoate [Niu 2008]; 5-chloropyridin-3-yl 2-oxo-2H-chromene-3-carboxylate [Niu 2008]; 5-chloropyridin-3-yl 3-nitrobenzoate [Niu 2008]; 5-chloropyridin-3-yl 4-chlorobenzoate [Niu 2008]; 5-chloropyridin-3-yl 5-(2-nitrophenyl)-2-furoate [Niu 2008]; 5-chloropyridin-3-yl 5-(3-nitrophenyl)-2-furoate [Niu 2008]; 5-chloropyridin-3-yl 5-(4-chloro-2-nitrophenyl)-2-furoate [Niu 2008]; 5-chloropyridin-3-yl 5-(4-chlorophenyl)-2-furoate [Niu 2008]; 5-chloropyridin-3-yl 5-(4-nitrophenyl)-2-furoate [Niu 2008]; 5-chloropyridin-3-yl isonicotinate [Niu 2008]; 5-chloropyridin-3-yl nicotinate [Niu 2008]; molecular docking identifies the binding of 3-chloropyridine moieties specifically to the S1 pocket of SARS-CoV Mpro [Niu 2008]; ethyl (2E,4S)-4-[[(2R,5S)-2-benzyl-6-methyl-5-[[(5-methylisoxazol-3-yl)carbonyl]amino]-4-oxoheptanoyl]amino]-5-[(3S)-3-methyl-2-oxopyrrolidin-3-yl]pent-2-enoate [Ghosh 2007]; ethyl (2E,4S)-4-[[(2R,5S)-5-[(N-tert-butyl-L-seryl)amino]-6-methyl-2-(3-methylbut-2-en-1-yl)-4-oxoheptanoyl]amino]-5-[(3S)-3-methyl-2-oxopyrrolidin-3-yl]pent-2-enoate [Ghosh 2007]
Inhibitors (-) in Severe acute respiratory syndrome-related coronavirus: ethyl (2E,4S)-4-[[(2R,5S)-6-methyl-2-(3-methylbut-2-en-1-yl)-5-[[(5-methylisoxazol-3-yl)carbonyl]amino]-4-oxoheptanoyl]amino]-5-[(3S)-3-methyl-2-oxopyrrolidin-3-yl]pent-2-enoate [Ghosh 2007]; N-tert-butyl-L-seryl-L-valyl-N-[(1S,2E)-4-ethoxy-1-[[(3S)-3-methyl-2-oxopyrrolidin-3-yl]methyl]-4-oxobut-2-en-1-yl]-L-phenylalaninamide [Ghosh 2007]; N-tert-butyl-L-seryl-L-valyl-N-[(1S,2E)-4-ethoxy-4-oxo-1-[2-(2-oxopyrrolidin-3-yl)ethyl]but-2-en-1-yl]-L-leucinamide [Ghosh 2007]; N-[(5-methyl-4,5-dihydro-1H-pyrazol-3-yl)carbonyl]-L-valyl-N-[(1S,2E)-4-ethoxy-1-[[(3S)-3-methyl-2-oxopyrrolidin-3-yl]methyl]-4-oxobut-2-en-1-yl]-L-leucinamide [Ghosh 2007]; N-[(5-methyl-4,5-dihydro-1H-pyrazol-3-yl)carbonyl]-L-valyl-N-[(1S,2E)-4-ethoxy-1-[[(3S)-3-methyl-2-oxopyrrolidin-3-yl]methyl]-4-oxobut-2-en-1-yl]-L-phenylalaninamide [Ghosh 2007]; 1-[(1H-benzimidazol-5-ylcarbonyl)oxy]-1H-1,2,3-benzotriazole (inhibition and irreversible mechanism-based inactivators, no irreversible inactivation with the C145A mutant enzyme) [Wu 2006]; 1-[(1H-indol-2-ylcarbonyl)oxy]-1H-1,2,3-benzotriazole (inhibition and irreversible mechanism-based inactivators, no irreversible inactivation with the C145A mutant enzyme) [Wu 2006]; 1-[(1H-indol-5-ylcarbonyl)oxy]-1H-1,2,3-benzotriazole (inhibition and irreversible mechanism-based inactivators, no irreversible inactivation with the C145A mutant enzyme) [Wu 2006]; 1-[[(5-fluoro-1H-indol-2-yl)carbonyl]oxy]-1H-1,2,3-benzotriazole (inhibition and irreversible mechanism-based inactivators, no irreversible inactivation with the C145A mutant enzyme) [Wu 2006]; 2-[(1H-1,2,3-benzotriazol-1-yloxy)carbonyl]aniline (inhibition and irreversible mechanism-based inactivators, no irreversible inactivation with the C145A mutant enzyme) [Wu 2006]; 4-[(1H-1,2,3-benzotriazol-1-yloxy)carbonyl]-N,N-diethylaniline (inhibition and irreversible mechanism-based inactivators, no irreversible inactivation with the C145A mutant enzyme) [Wu 2006]; 4-[(1H-1,2,3-benzotriazol-1-yloxy)carbonyl]-N,N-dimethylaniline (inhibition and irreversible mechanism-based inactivators, no irreversible inactivation with the C145A mutant enzyme) [Wu 2006]; 4-[(1H-1,2,3-benzotriazol-1-yloxy)carbonyl]-N-methylaniline (inhibition and irreversible mechanism-based inactivators, no irreversible inactivation with the C145A mutant enzyme) [Wu 2006]; 2,5-bis[[(benzyloxy)carbonyl]amino]-1,2,5,6-tetradeoxy-1,6-di-1H-indol-3-yl-L-iditol [Shao 2007]; benzyl [(7S,8R,9R,10S)-8,9-dihydroxy-7,10-bis(1H-indol-3-ylmethyl)-1,16-dimethyl-4,13-bis(1-methylethyl)-2,5,12,15,18-pentaoxo-20-phenyl-19-oxa-3,6,11,14,17-pentaazaicos-1-yl]carbamate highly selective for the 3CL protease and that no inhibitionis observed against HIV protease at 0.1 mM [Shao 2007]
Inhibitors (-) in Severe acute respiratory syndrome-related coronavirus: (S)-2-((2S,3R)-2-((S)-2-acetamido-3-methylbutanamido)-3-(benzyloxy)butanamido)-4-methyl-N-((S)-4-(5-nitro-1,4-dioxo-3,4-dihydrophthalazin-2(1H)-yl)-3-oxo-1-((S)-2-oxopyrrolidin-3-yl)butan-2-yl)pentanamide [Lai 2006]; 1-(1-benzothiophen-2-ylmethyl)-5-iodo-1H-indole-2,3-dione [Lai 2006, Liang 2006]; 1-(2-naphthylmethyl)-2,3-dioxoindoline-5-carboxamide [Lai 2006]; 1-[bis(4-chlorophenyl)methyl]-3-[2-[(2,4-dichlorobenzyl)oxy]-2-(2,4-dichlorophenyl)ethyl]-1H-imidazol-3-ium [Lai 2006]; 2-(4-aminophenyl)-6-methyl-1H-benzimidazole-7-sulfonic acid [Lai 2006, Liang 2006]; 2-([N-[(benzyloxy)carbonyl]-L-alanyl-L-valyl]amino)-5-[[(2S,5S)-5-[[(benzyloxy)carbonyl]amino]-2-(1-methylethyl)-4-oxohexanoyl]amino]-1,2,5,6-tetradeoxy-1,6-diphenyl-L-iditol [Lai 2006]; 2-phenylethyl 2-methyl-4-(2-nitrophenyl)-5-oxo-1,4,5,6,7,8-hexahydroquinoline-3-carboxylate [Lai 2006]; 3,4-dichloro-5-[2-(5-chloro-3-methyl-1-benzothien-2-yl)-2-oxoethyl]furan-2(5H)-one [Lai 2006, Liang 2006]; 5-chloropyridin-3-yl thiophene-2-carboxylate [Lai 2006, Liang 2006]; bis[1,3]thiazolo[4,5-b:5',4'-e]pyridine-2,6-diamine [Lai 2006, Liang 2006]; cinanserin [Lai 2006, Yang 2008]; Hexachlorophene [Lai 2006, Liang 2006]; methyl 4-hydroxy-6-(trifluoromethyl)furo[2,3-b]pyridine-2-carboxylate [Lai 2006, Liang 2006]; N-(2-chloro-4-nitrophenyl)-Nalpha-[[4-(dimethylamino)phenyl]carbonyl]phenylalaninamide [Lai 2006, Liang 2006]; [benzene-1,4-diylbis[carbamoyl(5-nitrobenzene-3,1-diyl)]]diboronic acid [Lai 2006]; 1-hydroxypyridine-2-thione zinc [Liang 2006]; 3,4-dichloro-5-[2-(5-chloro-3-methyl-1-benzothiophen-2-yl)-2-oxoethyl]furan-2(5H)-one [Liang 2006]; benzyl [(1S,4S,7S,8R,9R,10S,13S,16S)-7,10-dibenzyl-8,9-dihydroxy-1,16-dimethyl-4,13-bis(1-methylethyl)-2,5,12,15,18-pentaoxo-20-phenyl-19-oxa-3,6,11,14,17-pentaazaicos-1-yl]carbamate [Liang 2006]; ethyl (2E)-4-[(N-[(2E)-3-[4-(dimethylamino)phenyl]prop-2-enoyl]-L-phenylalanyl)amino]-5-phenylpent-2-enoate [Liang 2006]; Hg2+ [Liang 2006]; N-ethyl-N-phenyldithiocarbamic acid zinc [Liang 2006]; phenylmercuric acetate [Liang 2006]; Phenylmercuric nitrate [Liang 2006]; thimerosal [Liang 2006]; toluene-3,4-dithiolato zinc [Liang 2006]; Zn2+ [Liang 2006]; [3-([[3-(dihydroxyboranyl)benzyl]oxy]carbonyl)-5-nitrophenyl]boronic acid [Liang 2006]; [benzene-1,2-diylbis[methanediylcarbamoyl(5-nitrobenzene-3,1-diyl)]]diboronic acid [Liang 2006]; [benzene-1,2-diylbis[methanediyloxycarbonyl(5-nitrobenzene-3,1-diyl)]]diboronic acid [Liang 2006]
Inhibitors (-) in Severe acute respiratory syndrome-related coronavirus: [benzene-1,3-diylbis[oxycarbonyl(5-nitrobenzene-3,1-diyl)]]diboronic acid [Liang 2006]; [benzene-1,4-diylbis[oxycarbonyl(5-nitrobenzene-3,1-diyl)]]diboronic acid [Liang 2006]; 4-[2-(2-benzyloxycarbonylamino-3-methyl-butyrylamino)-3-phenyl-propionylamino]-5-(2-oxo-pyrrolidin-3-yl)-pent-2-enoic acid ethyl ester [Yang 2006]; 4-[2-(2-benzyloxycarbonylamino-3-methyl-butyrylamino)-4-methyl-pentanoylamino]-5-(2-oxo-pyrrolidin-3-yl)-pent-2-enoic acid ethyl ester [Yang 2006]; 4-[2-(2-benzyloxycarbonylamino-3-tert-butoxy-butyrylamino)-4-methyl-pentanoylamino]-5-(2-oxo-pyrrolidin-3-yl)-pent-2-enoic acid ethyl ester [Yang 2006]; benzyl (2S,3S)-3-tert-butoxy-1-((S)-3-cyclohexyl-1-oxo-1-((S)-1-oxo-3-((S)-2-oxopyrrolidin-3-yl)propan-2-ylamino)propan-2-ylamino)-1-oxobutan-2-ylcarbamate [Yang 2006]; 1,1'-sulfonylbis(4-nitrobenzene) [Lu 2006]; 1-[(4-chlorophenyl)sulfonyl]-2-nitro-4-(trifluoromethyl)benzene [Lu 2006]; 2',5'-dimethyl-3-(methylthio)-4'-nitro-5-(2-thienyl)-2'H-1,3'-bipyrazole-4-carbonitrile [Lu 2006]; 2,4-dichloro-5-methylphenyl 2,6-dinitro-4-(trifluoromethyl)phenyl sulfone [Lu 2006]; 2-(4,5-dihydro-1,3-thiazol-2-yl)-1-(1,3-thiazol-2-yl)ethanone [Lu 2006]; 2-[(2-acetylphenyl)sulfonyl]benzoic acid [Lu 2006]; 2-[(4-chlorophenyl)sulfonyl]-5-nitropyridine 1-oxide [Lu 2006]; 3-[(2-furylmethyl)amino]-6,6-dimethyl-4-oxo-4,5,6,7-tetrahydro-2-benzothiophene-1-carbonitrile [Lu 2006]; 4,6-dimethyl-2-[(4-methylphenyl)sulfonyl]-5-nitronicotinonitrile [Lu 2006]; 4,6-dimethyl-5-nitro-2-(phenylsulfonyl)nicotinonitrile [Lu 2006]; 4-(5-chloro-2-thienyl)-2-[(2-thienylsulfonyl)methyl]-1,3-thiazole [Lu 2006]; 4-[(3,5-dibromo-4-hydroxyphenyl)sulfonyl]benzoic acid [Lu 2006]; 5-(1,3-dimethyl-1H-pyrazol-5-yl)-N-(3-methyl-4-nitroisoxazol-5-yl)thiophene-2-carboxamide [Lu 2006]; 5-[(4-chlorophenyl)sulfonyl]pyrimidine-2,4-diamine [Lu 2006]; diethyl (2E,2'E)-3,3'-[sulfonylbis(benzene-4,1-diylimino)]bis(2-cyanoprop-2-enoate) [Lu 2006]; N-(2,2'-bithien-5-ylmethyl)-1,3-dimethyl-4-nitro-1H-pyrazol-5-amine [Lu 2006]; N-[3-(5-tert-butyl-2-methyl-3-furyl)-1H-pyrazol-5-yl]thiophene-2-sulfonamide [Lu 2006]; N-[4-[(4-chlorophenyl)sulfonyl]-3-(methylthio)-1H-pyrazol-5-yl]thiophene-2-carboxamide [Lu 2006]; S-[5-(trichloromethyl)-4H-1,2,4-triazol-3-yl] 5-(phenylethynyl)furan-2-carbothioate [Lu 2006]; sulfonyldi-4,1-phenylene bis(2,3,3-trichloroacrylate) [Lu 2006]; tetraethyl 2,2'-[sulfonylbis(benzene-4,1-diyliminomethylylidene)]dipropanedioate [Lu 2006]
Inhibitors (-) in Severe acute respiratory syndrome-related coronavirus: betulinic acid (competitive) [Wen 2007]; curcumin [Wen 2007, Ryu 2010]; niclosamide [Wen 2007]; savinin (competitive) [Wen 2007]; acetyl-leucylalanyl-alanyl-ketomethyl(cycloglutamine)-phthalhydrazide [Yin 2007]; acetyl-valyl-(O-benzyloxy)threonyl-leucyl-ketomethyl(cycloglutamine)-phthalhydrazide [Yin 2007]; 2,2-difluoro-2-(pyridin-3-yl)-1-(thiophen-2-yl)ethanone (0.1 mM, 38% inhibition) [Zhang 2008]; 2-(3-chlorophenyl)-2,2-difluoro-1-(furan-2-yl)ethanone (0.1 mM, 13% inhibition) [Zhang 2008]; 2-(3-chlorophenyl)-2-fluoro-1-(furan-2-yl)ethanone (0.1 mM, 15% inhibition) [Zhang 2008]; 2-(5-bromopyridin-3-yl)-1-(5-(4-chlorophenyl)furan-2-yl)-2-fluoroethanone [Zhang 2008]; 2-(5-bromopyridin-3-yl)-1-(5-(4-chlorophenyl)furan-2-yl)ethanone [Zhang 2008]; 2-(5-bromopyridin-3-yl)-2,2-difluoro-1-(furan-2-yl)ethanone (0.1 mM, 21% inhibition) [Zhang 2008]; 2-(5-chloropyridin-3-yl)-2,2-difluoro-1-(furan-2-yl)ethanone (0.1 mM, 27% inhibition) [Zhang 2008]; 2-(5-chloropyridin-3-yl)-2-fluoro-1-(furan-2-yl)ethanone (0.1 mM, 14% inhibition) [Zhang 2008]; 2-fluoro-2-(pyridin-3-yl)-1-(thiophen-2-yl)ethanone (0.1 mM, 10% inhibition) [Zhang 2008]; 2-[(2-cyclohexylquinazolin-4-yl)sulfanyl]-N-(furan-2-ylmethyl)acetamide (0.01 mM, 30% inhibition) [Mukherjee 2008]; 3-benzyl-1-[(6,7-dimethyl-2-oxo-1,2-dihydroquinolin-3-yl)methyl]-1-[2-(2-methylphenyl)ethyl]urea (0.01 mM, 40% inhibition) [Mukherjee 2008]; 3-(N-L-gamma-Glu-L-Ala)-1,1,1-trifluoropropan-2-one [Shao 2008]; 3-[N-(N-benzyloxycarbonyl-L-Leu)]-4-phenyl-1,1,1-trifluorobutan-2-one [Shao 2008]; 3-[N-(N-benzyloxycarbonyl-L-Phe)]-4-phenyl-1,1,1-trifluorobutan-2-one [Shao 2008]; 3-[N-(N-tert-butoxycarbonyl)-L-Leu]-1,1,1-trifluorobutan-2-one [Shao 2008]; 3-[N-[N-benzyloxycarbonyl-L-Ala-L-Val-L-Leu]]-4-phenyl-1,1,1-trifluorobutan-2-one [Shao 2008]; 3-[N-[N-decanoyl-L-Leu]]-4-phenyl-1,1,1-trifluorobutan-2-one [Shao 2008]; 3-{N-[N-tert-butoxycarbonyl-L-gamma-Glu(OtBu)-L-Ala]}-1,1,1-trifluoropropan-2-one [Shao 2008]; acetyl-Ala-Val-Leu-NHCH(CH2CH2CON(CH3)2)-CHO [Akaji 2008]; acetyl-Ser-Ala-Val-Leu-NHCH(CH2CH2CON(CH3)2)-CHO [Akaji 2008]; acetyl-Thr-Ser-Ala-Val-Leu-NHCH(CH2CH2CON(CH3)2)-CHO [Akaji 2008]; acetyl-Val-Leu-NHCH(CH2CH2CON(CH3)2)-CHO [Akaji 2008]; 1-[(1H-indol-5-ylcarbonyl)oxy]-1H-benzotriazole [Ghosh 2008]; 5-chloropyridin-3-yl (3S)-2-acetyl-1,2,3,4-tetrahydroisoquinoline-3-carboxylate [Ghosh 2008]; 5-chloropyridin-3-yl 1-acetyl-1H-indole-4-carboxylate [Ghosh 2008]
Inhibitors (-) in Severe acute respiratory syndrome-related coronavirus: 5-chloropyridin-3-yl 1-acetyl-1H-indole-5-carboxylate [Ghosh 2008]; 5-chloropyridin-3-yl 1-[(3-nitrophenyl)sulfonyl]-1H-indole-5-carboxylate [Ghosh 2008]; 5-chloropyridin-3-yl 1-[(4-methylphenyl)sulfonyl]-1H-indole-5-carboxylate [Ghosh 2008]; 5-chloropyridin-3-yl 1H-indole-4-carboxylate [Ghosh 2008, Turlington 2013]; 5-chloropyridin-3-yl 1H-indole-5-carboxylate [Ghosh 2008]; 5-chloropyridin-3-yl 1H-indole-6-carboxylate [Ghosh 2008]; 5-chloropyridin-3-yl 1H-indole-7-carboxylate [Ghosh 2008]; benzyl [(1S)-1-benzyl-3-chloro-2-oxopropyl]carbamate (potent and selective inhibitor) [Bacha 2008]; benzyl [(1S)-3-chloro-1-(4-fluorobenzyl)-2-oxopropyl]carbamate (potent and selective inhibitor) [Bacha 2008]; benzyl [(1S)-3-chloro-1-(naphthalen-2-ylmethyl)-2-oxopropyl]carbamate (potent and selective inhibitor) [Bacha 2008]; methyl 3-([N-[(benzyloxy)carbonyl]-L-valyl]amino)-5-fluoro-4-oxopentanoate (potent and selective inhibitor) [Bacha 2008]; tert-butyl (3S)-3-[[(benzyloxy)carbonyl]amino]-5-bromo-4-oxopentanoate (potent and selective inhibitor) [Bacha 2008]; N-(2-allylthiophenyl)cinnamide [Yang 2008]; N-(2-benzylthiophenyl)cinnamide [Yang 2008]; N-(2-carbomethoxyethylthiophenyl)cinnamide [Yang 2008]; N-(2-cinnamoylthiophenyl)cinnamide [Yang 2008]; N-[2-(2-cyanocinnamoylthio)phenyl]-2-cyanocinnamide [Yang 2008]; N-[2-(2-pyridylmethylthio)phenyl]cinnamide [Yang 2008]; N-[2-(3-dimethylaminopropylthio)phenyl]-2-cyanocinnamide [Yang 2008]; N-[2-(3-pyridylmethylthio)phenyl]cinnamide [Yang 2008]; 1-butyl-N-[4-(3,5-diphenyl-4,5-dihydro-1H-pyrazol-1-yl)benzyl]-1H-benzimidazol-2-amine [Kuo 2009a]; 2-acetyl-3-(3-iodophenyl)-7-methoxy-3,3a,4,5-tetrahydro-2H-benzo[g]indazole [Kuo 2009a]; 2-benzyl-2H-isoindole-4,7-dione [Kuo 2009a]; 3-(4-bromophenyl)-5-(4-chlorophenyl)-1-(3,4-dichlorophenyl)-4-(1H-imidazol-1-yl)-4,5-dihydro-1H-pyrazole [Kuo 2009a]; 4-methoxy-6-[([1,3]thiazolo[5,4-b]pyridin-2-ylsulfinyl)methyl]-2H-pyran-2-one [Kuo 2009a]; 4-[(E)-[(2-methoxyphenyl)imino]methyl]-2-phenyl-1,3-oxazol-5-yl acetate [Kuo 2009a]; 5,7-dichloro-4-hydroxy-3-[[1-(4-hydroxyphenyl)-1H-tetrazol-5-yl]sulfanyl]quinolin-2(1H)-one [Kuo 2009a, Ahn 2010]; N-[4-(3,5-diphenyl-4,5-dihydro-1H-pyrazol-1-yl)benzyl]-1-ethyl-1H-benzimidazol-2-amine [Kuo 2009a]; N-[4-(3,5-diphenyl-4,5-dihydro-1H-pyrazol-1-yl)benzyl]-1-propyl-1H-benzimidazol-2-amine [Kuo 2009a]; N-[(benzyloxy)carbonyl]-3-[(2,2-dimethylpropanoyl)amino]-L-alanyl-N-[(1S,2E)-4-oxo-1-[[(3S)-2-oxopyrrolidin-3-yl]methyl]pent-2-en-1-yl]-L-leucinamide (inhibits the viral protease, thus preventing CVB3 genome replication) [Lee 2009]
Inhibitors (-) in Severe acute respiratory syndrome-related coronavirus: N-[(benzyloxy)carbonyl]-O-tert-butylthreonyl-N-[(1S)-1-formyl-2-[(3S)-2-oxopyrrolidin-3-yl]ethyl]-L-phenylalaninamide (inhibits the viral protease, thus preventing CVB3 genome replication) [Lee 2009]; N-[(benzyloxy)carbonyl]-O-tert-butylthreonyl-N-[(1S,2E)-4-cyclopropyl-4-oxo-1-[[(3S)-2-oxopyrrolidin-3-yl]methyl]but-2-en-1-yl]-L-leucinamide [Lee 2009]; N-[(benzyloxy)carbonyl]-O-tert-butylthreonyl-N-[(1S,2E)-4-ethoxy-4-oxo-1-[[(3S)-2-oxopyrrolidin-3-yl]methyl]but-2-en-1-yl]-L-leucinamide [Lee 2009]; TG-0203770 [Lee 2009]; TG-0204998 [Lee 2009]; TG-0205221 [Lee 2009]; TG-0205486 [Lee 2009]; zinc N-ethyl-N-phenyldithiocarbamate [Lee 2009]; based on the X-ray structure of 3CLPro co-crystallized with a trans-alpha,beta-unsaturated ethyl ester, a set of QM/QM and QM/MM calculations are performed, yielding three models with increasingly higher the number of atoms. It is suggested 3CLPro inhibitors need small polar groups to decrease the energy barrier for alkylation reaction. The results can be useful for the development of new compounds against SARS [Taranto 2008]; benzyl [(2S)-1-[[(2S)-1-(1,3-benzothiazol-2-yl)-5-(diethylamino)-1,5-dioxopentan-2-yl]amino]-3-methyl-1-oxobutan-2-yl]carbamate [Regnier 2009]; benzyl [(2S)-1-[[(2S)-1-[[(2S)-1-(1,3-benzothiazol-2-yl)-5-(diethylamino)-1,5-dioxopentan-2-yl]amino]-4-methyl-1-oxopentan-2-yl]amino]-3-methyl-1-oxobutan-2-yl]carbamate [Regnier 2009]; benzyl [(2S)-1-[[(2S)-1-[[(2S)-5-(diethylamino)-1,5-dioxo-1-(1,3-thiazol-2-yl)pentan-2-yl]amino]-4-methyl-1-oxopentan-2-yl]amino]-3-methyl-1-oxobutan-2-yl]carbamate [Regnier 2009]; benzyl [(2S)-1-[[(2S)-5-(diethylamino)-1,5-dioxo-1-(1,3-thiazol-2-yl)pentan-2-yl]amino]-3-methyl-1-oxobutan-2-yl]carbamate [Regnier 2009]; benzyl [(2S)-1-[[(2S)-5-(diethylamino)-1,5-dioxo-1-(1,3-thiazol-2-yl)pentan-2-yl]amino]-4-methyl-1-oxopentan-2-yl]carbamate [Regnier 2009]; N-[(benzyloxy)carbonyl]-L-alanyl-L-valyl-N-[(3S)-6-(dipropylamino)-1,1,1-trifluoro-2,6-dioxohexan-3-yl]-L-leucinamide [Regnier 2009]; N-[(benzyloxy)carbonyl]-L-alanyl-L-valyl-N-[(3S)-6-amino-1,1,1-trifluoro-2,6-dioxohexan-3-yl]-L-leucinamide [Regnier 2009]; N-[(benzyloxy)carbonyl]-L-valyl-N-[(2S)-1,5-dioxo-1,5-di(1,3-thiazol-2-yl)pentan-2-yl]-L-leucinamide [Regnier 2009]; N-[(benzyloxy)carbonyl]-L-valyl-N-[(2S)-1-oxo-3-[(3S)-2-oxopyrrolidin-3-yl]-1-(1,3-thiazol-2-yl)propan-2-yl]-L-leucinamide [Regnier 2009, Thanigaimalai 2013b]; N-[(benzyloxy)carbonyl]-L-valyl-N-[(2S)-5-(morpholin-4-yl)-1,5-dioxo-1-(1,3-thiazol-2-yl)pentan-2-yl]-L-leucinamide [Regnier 2009]
Inhibitors (-) in Severe acute respiratory syndrome-related coronavirus: N-[(benzyloxy)carbonyl]-L-valyl-N-[(3S)-1,1,1-trifluoro-6-(morpholin-4-yl)-2,6-dioxohexan-3-yl]-L-leucinamide [Regnier 2009]; N-[(benzyloxy)carbonyl]-L-valyl-N-[(3S)-5-carboxy-1,1,1-trifluoro-2-oxopentan-3-yl]-L-leucinamide [Regnier 2009]; N-[(benzyloxy)carbonyl]-L-valyl-N-[(3S)-6-(dipropylamino)-1,1,1-trifluoro-2,6-dioxohexan-3-yl]-L-leucinamide [Regnier 2009]; N-[(benzyloxy)carbonyl]-L-valyl-N-[(3S)-6-[benzyl(methyl)amino]-1,1,1-trifluoro-2,6-dioxohexan-3-yl]-L-leucinamide [Regnier 2009]; N2-[(benzyloxy)carbonyl]-N-[(3S)-6-(dipropylamino)-1,1,1-trifluoro-2,6-dioxohexan-3-yl]-L-leucinamide [Regnier 2009]; celastrol (competitive inhibitor) [Ryu 2010]; dihydrocelastrol [Ryu 2010]; iguesterin (competitive inhibitor) [Ryu 2010]; pristimerin (competitive inhibitor) [Ryu 2010]; tingenone (competitive inhibitor) [Ryu 2010]; 2-(benzylsulfanyl)-4-(3-chlorophenyl)-6-oxo-1,6-dihydropyrimidine-5-carbonitrile [Ramajayam 2010]; 2-(benzylsulfanyl)-4-(4-methoxyphenyl)-6-oxo-1,6-dihydropyrimidine-5-carbonitrile [Ramajayam 2010]; 2-(benzylsulfanyl)-4-(4-methylphenyl)-6-oxo-1,6-dihydropyrimidine-5-carbonitrile [Ramajayam 2010]; 2-(benzylsulfanyl)-6-oxo-4-phenyl-1,6-dihydropyrimidine-5-carbonitrile [Ramajayam 2010]; 2-[(4-nitrobenzyl)sulfanyl]-4-(3-nitrophenyl)-6-oxo-1,6-dihydropyrimidine-5-carbonitrile [Ramajayam 2010]; 2-[(4-nitrobenzyl)sulfanyl]-6-oxo-4-phenyl-1,6-dihydropyrimidine-5-carbonitrile [Ramajayam 2010]; 4-(3-nitrophenyl)-6-oxo-2-[(2-phenylethyl)sulfanyl]-1,6-dihydropyrimidine-5-carbonitrile [Ramajayam 2010]; 4-(4-chlorophenyl)-2-[(4-nitrobenzyl)sulfanyl]-6-oxo-1,6-dihydropyrimidine-5-carbonitrile [Ramajayam 2010, Thanigaimalai 2013a]; 4-(4-chlorophenyl)-6-oxo-2-[(2-phenylethyl)sulfanyl]-1,6-dihydropyrimidine-5-carbonitrile [Ramajayam 2010]; 4-(4-methoxyphenyl)-2-[(4-nitrobenzyl)sulfanyl]-6-oxo-1,6-dihydropyrimidine-5-carbonitrile [Ramajayam 2010]; 4-(4-methoxyphenyl)-6-oxo-2-[(2-phenylethyl)sulfanyl]-1,6-dihydropyrimidine-5-carbonitrile [Ramajayam 2010]; 4-(4-methylphenyl)-2-[(4-nitrobenzyl)sulfanyl]-6-oxo-1,6-dihydropyrimidine-5-carbonitrile [Ramajayam 2010]; 4-(4-methylphenyl)-6-oxo-2-[(2-phenylethyl)sulfanyl]-1,6-dihydropyrimidine-5-carbonitrile [Ramajayam 2010]; 6-oxo-4-phenyl-2-[(2-phenylethyl)sulfanyl]-1,6-dihydropyrimidine-5-carbonitrile [Ramajayam 2010]; extracts of Rheum palmatum [Luo 2009]; extracts from Rheum palmatum have a high level of inhibitory activity against 3CL protease with IC50 of 0.01376 mg/ml and an inhibition rate of up to 96% [Luo 2009]

References:
[Graziano 2006a] Graziano, V.; McGrath, W.J.; DeGruccio, A.M.; Dunn, J.J.; Mangel, W.F. Enzymatic activity of the SARS coronavirus main proteinase dimer (2006), FEBS Lett., 580, 2577-2583.
[Goetz 2007] Goetz, D.H.; Choe, Y.; Hansell, E.; Chen, Y.T.; McDowell, M.; Jonsson, C.B.; Roush, B.C.; McKerrow, J.; Craik, C.S. Substrate specificity profiling and identification of a new class of inhibitor for the major protease of the SARS coronavirus (2007), Biochemistry, 46, 8744-8752.
[Hamill 2006] Hamill, P.; Hudson, D.; Kao, R.Y.; Chow, P.; Raj, M.; Xu, H.; Richer, M.J.; Jean, F. Development of a red-shifted fluorescence-based assay for SARS-coronavirus 3CL protease: identification of a novel class of anti-SARS agents from the tropical marine sponge Axinella corrugata (2006), Biol. Chem., 387, 1063-1074.
[Chen 2006a] Chen, L.; Li, J.; Luo, C.; Liu, H.; Xu, W.; Chen, G.; Liew, O.W.; Zhu, W.; Puah, C.M.; Shen, X.; Jiang, H. Binding interaction of quercetin-3-beta -galactoside and its synthetic derivatives with SARS-CoV 3CLpro: Structure-activity relationship studies reveal salient pharmacophore features (2006), Bioorg. Med. Chem., 14, 8295-8306.
[Niu 2008] Niu, C.; Yin, J.; Zhang, J.; Vederas, J.C.; James, M.N. Molecular docking identifies the binding of 3-chloropyridine moieties specifically to the S1 pocket of SARS-CoV Mpro (2008), Bioorg. Med. Chem., 16, 293-302.
[Ghosh 2007] Ghosh, A.K.; Xi, K.; Grum-Tokars, V.; Xu, X.; Ratia, K.; Fu, W.; Houser, K.V.; Baker, S.C.; Johnson, M.E.; Mesecar, A.D. Structure-based design, synthesis, and biological evaluation of peptidomimetic SARS-CoV 3CLpro inhibitors (2007), Bioorg. Med. Chem. Lett., 17, 5876-5880.
[Wu 2006] Wu, C.; King, K.; Kuo, C.; Fang, J.; Wu, Y.; Ho, M.; Liao, C.; Shie, J.; Liang, P.; Wong, C. Stable benzotriazole esters as mechanism-based inactivators of the severe acute respiratory syndrome 3CL protease (2006), Chem. Biol., 13, 261-268.
[Shao 2007] Shao, Y.; Yang, W.; Peng, H.; Hsu, M.; Tsai, K.; Kuo, T.; Wang, A.H.; Liang, P.; Lin, C.; Yang, A.; Wong, C. Structure-based design and synthesis of highly potent SARS-CoV 3CL protease inhibitors (2007), Chembiochem, 8, 1654-1657.
[Lai 2006] Lai, L.; Han, X.; Chen, H.; Wei, P.; Huang, C.; Liu, S.; Fan, K.; Zhou, L.; Liu, Z.; Pei, J.; Liu, Y. Quaternary structure, substrate selectivity and inhibitor design for SARS 3C-like proteinase (2006), Curr. Pharm. Des., 12, 4555-4564.
[Liang 2006] Liang, P. Characterization and inhibition of SARS-coronavirus main protease (2006), Curr. Top. Med. Chem., 6, 361-376.
[Yang 2006] Yang, S.; Chen, S.; Hsu, M.; Wu, J.; Tseng, C.K.; Liu, Y.; Chen, H.; Kuo, C.; Wu, C.; Chang, L.; Chen, W.; Liao, S.; Chang, T.; Hung, H.; Shr, H.; Liu, C.; Huang, Y.; Chang, L.; Hsu, J.; Peters, C.J.; Wang, A.H.; Hsu, M. Synthesis, crystal structure, structure-activity relationships, and antiviral activity of a potent SARS coronavirus 3CL protease inhibitor (2006), J. Med. Chem., 49, 4971-4980.
[Lu 2006] Lu, I.; Mahindroo, N.; Liang, P.; Peng, Y.; Kuo, C.; Tsai, K.; Hsieh, H.; Chao, Y.; Wu, S. Structure-based drug design and structural biology study of novel nonpeptide inhibitors of severe acute respiratory syndrome coronavirus main protease (2006), J. Med. Chem., 49, 5154-5161.
[Wen 2007] Wen, C.; Kuo, Y.; Jan, J.; Liang, P.; Wang, S.; Liu, H.; Lee, C.; Chang, S.; Kuo, C.; Lee, S.; Hou, C.; Hsiao, P.; Chien, S.; Shyur, L.; Yang, N. Specific plant terpenoids and lignoids possess potent antiviral activities against severe acute respiratory syndrome coronavirus (2007), J. Med. Chem., 50, 4087-4095.
[Yin 2007] Yin, J.; Niu, C.; Cherney, M.M.; Zhang, J.; Huitema, C.; Eltis, L.D.; Vederas, J.C.; James, M.N. A mechanistic view of enzyme inhibition and peptide hydrolysis in the active site of the SARS-CoV 3C-like peptidase (2007), J. Mol. Biol., 371, 1060-1074.
[Zhang 2008] Zhang, J.; Huitema, C.; Niu, C.; Yin, J.; James, M.N.; Eltis, L.D.; Vederas, J.C. Aryl methylene ketones and fluorinated methylene ketones as reversible inhibitors for severe acute respiratory syndrome (SARS) 3C-like proteinase (2008), Bioorg. Chem., 36, 229-240.
[Mukherjee 2008] Mukherjee, P.; Desai, P.; Ross, L.; White, E.L.; Avery, M.A. Structure-based virtual screening against SARS-3CL(pro) to identify novel non-peptidic hits (2008), Bioorg. Med. Chem., 16, 4138-4149.
[Shao 2008] Shao, Y.M.; Yang, W.B.; Kuo, T.H.; Tsai, K.C.; Lin, C.H.; Yang, A.S.; Liang, P.H.; Wong, C.H. Design, synthesis, and evaluation of trifluoromethyl ketones as inhibitors of SARS-CoV 3CL protease (2008), Bioorg. Med. Chem., 16, 4652-4660.
[Akaji 2008] Akaji, K.; Konno, H.; Onozuka, M.; Makino, A.; Saito, H.; Nosaka, K. Evaluation of peptide-aldehyde inhibitors using R188I mutant of SARS 3CL protease as a proteolysis-resistant mutant (2008), Bioorg. Med. Chem., 16, 9400-9408.
[Ghosh 2008] Ghosh, A.K.; Gong, G.; Grum-Tokars, V.; Mulhearn, D.C.; Baker, S.C.; Coughlin, M.; Prabhakar, B.S.; Sleeman, K.; Johnson, M.E.; Mesecar, A.D. Design, synthesis and antiviral efficacy of a series of potent chloropyridyl ester-derived SARS-CoV 3CLpro inhibitors (2008), Bioorg. Med. Chem. Lett., 18, 5684-5688.
[Bacha 2008] Bacha, U.; Barrila, J.; Gabelli, S.B.; Kiso, Y.; Mario Amzel, L.; Freire, E. Development of broad-spectrum halomethyl ketone inhibitors against coronavirus main protease 3CL(pro) (2008), Chem. Biol. Drug Des., 72, 34-49.
[Yang 2008] Yang, Q.; Chen, L.; He, X.; Gao, Z.; Shen, X.; Bai, D. Design and synthesis of cinanserin analogs as severe acute respiratory syndrome coronavirus 3CL protease inhibitors (2008), Chem. Pharm. Bull., 56, 1400-1405.
[Kuo 2009a] Kuo, C.J.; Liu, H.G.; Lo, Y.K.; Seong, C.M.; Lee, K.I.; Jung, Y.S.; Liang, P.H. Individual and common inhibitors of coronavirus and picornavirus main proteases (2009), FEBS Lett., 583, 549-555.
[Lee 2009] Lee, C.C.; Kuo, C.J.; Ko, T.P.; Hsu, M.F.; Tsui, Y.C.; Chang, S.C.; Yang, S.; Chen, S.J.; Chen, H.C.; Hsu, M.C.; Shih, S.R.; Liang, P.H.; Wang, A.H. Structural basis of inhibition specificities of 3C and 3C-like proteases by zinc-coordinating and peptidomimetic Compounds (2009), J. Biol. Chem., 284, 7646-7655.
[Taranto 2008] Taranto, A.G.; Carvalho, P.; Avery, M.A. QM/QM studies for Michael reaction in coronavirus main protease (3CL Pro) (2008), J. Mol. Graph. Model., 27, 275-285.
[Regnier 2009] Regnier, T.; Sarma, D.; Hidaka, K.; Bacha, U.; Freire, E.; Hayashi, Y.; Kiso, Y. New developments for the design, synthesis and biological evaluation of potent SARS-CoV 3CL(pro) inhibitors (2009), Bioorg. Med. Chem. Lett., 19, 2722-2727.
[Ryu 2010] Ryu, Y.B.; Park, S.J.; Kim, Y.M.; Lee, J.Y.; Seo, W.D.; Chang, J.S.; Park, K.H.; Rho, M.C.; Lee, W.S. SARS-CoV 3CLpro inhibitory effects of quinone-methide triterpenes from Tripterygium regelii (2010), Bioorg. Med. Chem. Lett., 20, 1873-1876.
[Ramajayam 2010] Ramajayam, R.; Tan, K.P.; Liu, H.G.; Liang, P.H. Synthesis, docking studies, and evaluation of pyrimidines as inhibitors of SARS-CoV 3CL protease (2010), Bioorg. Med. Chem. Lett., 20, 3569-3572.
[Luo 2009] Luo, W.; Su, X.; Gong, S.; Qin, Y.; Liu, W.; Li, J.; Yu, H.; Xu, Q. Anti-SARS coronavirus 3C-like protease effects of Rheum palmatum L. extracts (2009), Biosci. Trends, 3, 124-126.
[Zhu 2011] Zhu, L.; George, S.; Schmidt, M.F.; Al-Gharabli, S.I.; Rademann, J.; Hilgenfeld, R. Peptide aldehyde inhibitors challenge the substrate specificity of the SARS-coronavirus main protease (2011), Antiviral Res., 92, 204-212.
[Okamoto 2010] Okamoto, D.N.; Oliveira, L.C.; Kondo, M.Y.; Cezari, M.H.; Szeltner, Z.; Juhasz, T.; Juliano, M.A.; Polgar, L.; Juliano, L.; Gouvea, I.E. Increase of SARS-CoV 3CL peptidase activity due to macromolecular crowding effects in the milieu composition (2010), Biol. Chem., 391, 1461-1468.
[Ahn 2010] Ahn, T.; Kuo, C.; Liu, H.; Ha, D.; Liang, P.; Jung, Y. Synthesis and evaluation of benzoquinolinone derivatives as SARS-CoV 3CL protease inhibitors (2010), Bull. Korean Chem. Soc., 31, 87-91.
[Akaji 2011] Akaji, K.; Konno, H.; Mitsui, H.; Teruya, K.; Shimamoto, Y.; Hattori, Y.; Ozaki, T.; Kusunoki, M.; Sanjoh, A. Structure-based design, synthesis, and evaluation of peptide-mimetic SARS 3CL protease inhibitors (2011), J. Med. Chem., 54, 7962-7973.
[Chuck 2010] Chuck, C.; Chong, L.; Chen, C.; Chow, H.; Wan, D.; Wong, K. Profiling of substrate specificity of SARS-CoV 3CLpro (2010), PLoS ONE, 5, e13197.
[Wu 2013] Wu, C.G.; Cheng, S.C.; Chen, S.C.; Li, J.Y.; Fang, Y.H.; Chen, Y.H.; Chou, C.Y. Mechanism for controlling the monomer-dimer conversion of SARS coronavirus main protease (2013), Acta Crystallogr. Sect. D, 69, 747-755.
[Paasche 2014] Paasche, A.; Zipper, A.; Schaefer, S.; Ziebuhr, J.; Schirmeister, T.; Engels, B. Evidence for substrate binding-induced zwitterion formation in the catalytic Cys-His dyad of the SARS-CoV main protease (2014), Biochemistry, 53, 5930-5946.
[Turlington 2013] Turlington, M.; Chun, A.; Tomar, S.; Eggler, A.; Grum-Tokars, V.; Jacobs, J.; Daniels, J.S.; Dawson, E.; Saldanha, A.; Chase, P.; Baez-Santos, Y.M.; Lindsley, C.W.; Hodder, P.; Mesecar, A.D.; Stauffer, S.R. Discovery of N-(benzo[1,2,3]triazol-1-yl)-N-(benzyl)acetamidophenyl carboxamides as severe acute respiratory syndrome coronavirus (SARS-CoV) 3CLpro inhibitors: identification of ML300 and noncovalent nanomolar inhibitors with an induced-fit binding (2013), Bioorg. Med. Chem. Lett., 23, 6172-6177.
[Thanigaimalai 2013a] Thanigaimalai, P.; Konno, S.; Yamamoto, T.; Koiwai, Y.; Taguchi, A.; Takayama, K.; Yakushiji, F.; Akaji, K.; Kiso, Y.; Kawasaki, Y.; Chen, S.E.; Naser-Tavakolian, A.; Schoen, A.; Freire, E.; Hayashi, Y. Design, synthesis, and biological evaluation of novel dipeptide-type SARS-CoV 3CL protease inhibitors: structure-activity relationship study (2013), Eur. J. Med. Chem., 65, 436-447.
[Thanigaimalai 2013b] Thanigaimalai, P.; Konno, S.; Yamamoto, T.; Koiwai, Y.; Taguchi, A.; Takayama, K.; Yakushiji, F.; Akaji, K.; Chen, S.E.; Naser-Tavakolian, A.; Schoen, A.; Freire, E.; Hayashi, Y. Development of potent dipeptide-type SARS-CoV 3CL protease inhibitors with novel P3 scaffolds: design, synthesis, biological evaluation, and docking studies (2013), Eur. J. Med. Chem., 68, 372-384.
[Muramatsu 2013] Muramatsu, T.; Kim, Y.T.; Nishii, W.; Terada, T.; Shirouzu, M.; Yokoyama, S. Autoprocessing mechanism of severe acute respiratory syndrome coronavirus 3C-like protease (SARS-CoV 3CLpro) from its polyproteins (2013), FEBS J., 280, 2002-2013.
[Krichel 2020] Krichel, B.; Falke, S.; Hilgenfeld, R.; Redecke, L.; Uetrecht, C. Processing of the SARS-CoV pp1a/ab nsp7-10 region (2020), Biochem. J., 477, 1009-1019 .
[Shimamoto 2015] Shimamoto, Y.; Hattori, Y.; Kobayashi, K.; Teruya, K.; Sanjoh, A.; Nakagawa, A.; Yamashita, E.; Akaji, K. Fused-ring structure of decahydroisoquinoline as a novel scaffold for SARS 3CL protease inhibitor (2015), Bioorg. Med. Chem., 23, 876-890 .
[Yoshizawa 2020] Yoshizawa, S.I.; Hattori, Y.; Kobayashi, K.; Akaji, K. Evaluation of an octahydroisochromene scaffold used as a novel SARS 3CL protease inhibitor (2020), Bioorg. Med. Chem., 28, 115273 .
[Teruya 2016] Teruya, K.; Hattori, Y.; Shimamoto, Y.; Kobayashi, K.; Sanjoh, A.; Nakagawa, A.; Yamashita, E.; Akaji, K. Structural basis for the development of SARS 3CL protease inhibitors from a peptide mimic to an aza-decaline scaffold (2016), Biopolymers, 106, 391-403 .
[Muramatsu 2016] Muramatsu, T.; Takemoto, C.; Kim, Y.T.; Wang, H.; Nishii, W.; Terada, T.; Shirouzu, M.; Yokoyama, S. SARS-CoV 3CL protease cleaves its C-terminal autoprocessing site by novel subsite cooperativity (2016), Proc. Natl. Acad. Sci. USA, 113, 12997-13002 .
[Li 2016] Li, C.; Teng, X.; Qi, Y.; Tang, B.; Shi, H.; Ma, X.; Lai, L. Conformational flexibility of a short loop near the active site of the SARS-3CLpro is essential to maintain catalytic activity (2016), Sci. Rep., 6, 20918 .